Organism: Levilactobacillus brevis (strain ATCC 367 / BCRC 12310 / CIP 105137 / JCM 1170 / LMG 11437 / NCIMB 947 / NCTC 947) (Lactobacillus brevis)

Sub-pathway: D-ribose 5-phosphate from D-ribulose 5-phosphate (non-oxidative stage)
Step 1 of 1: Ribose-5-phosphate isomerase A, gene rpiA (LVIS_0574), UniProt Q03SV2, EC 5.3.1.6
  aldehydo-D-ribose 5-phosphate = D-ribulose 5-phosphate [RHEA:14657]
  Function: Catalyzes the reversible conversion of ribose-5-phosphate to ribulose 5-phosphate.
  Evidence for the pathway: by sequence model

Pathway: pentose phosphate pathway (carbohydrate degradation) in Levilactobacillus brevis (strain ATCC 367 / BCRC 12310 / CIP 105137 / JCM 1170 / LMG 11437 / NCIMB 947 / NCTC 947) (Lactobacillus brevis).
